Automatic matches of the figure's words to Mus musculus gene names (unchecked): Pd, Mx2, pk, Ifna

Caption: Provision of a novel quantitative cross-species extrapolation approach based on a mechanistically detailed QSP models of intracellular responses via JAK/STAT pathway in human and mice
Paper: A comparative computational analysis of IFN-alpha pharmacokinetics and its induced cellular response in mice and humans. Priyata Kalra, et al. PLoS Comput Biol. 2025 Sep;21(9). PMC12500084, F1
Pathway figure: QSP models of intravenous IFNA administration in mice and men
